Liquid-liquid phase separation of FXR1 drives translation of mRNAs and regulation of FXR1 by ubiquitination and phosphorylation (Human)
GO-CAM causal activity model. Organism: Homo sapiens, Sus scrofa.
Gene products: EIF4A1, FBXO4, FXR1, GSK3B

Steps, upstream to downstream:
1. protein serine/threonine kinase activity, enabled by GSK3B [direct assay: PMID 29142209]
   input: FXR1 [PMID 29142209]
   part of: positive regulation of protein ubiquitination [PMID 29142209]
   directly positively regulates (+) step 2 (FBXO4 ubiquitin-like ligase-substrate adaptor activity) [direct assay: PMID 29142209]
2. ubiquitin-like ligase-substrate adaptor activity, enabled by FBXO4 [direct assay: PMID 29142209]
   input: FXR1 [PMID 29142209]
   part of: SCF-dependent proteasomal ubiquitin-dependent protein catabolic process [PMID 29142209]
   indirectly negatively regulates (-) step 3 (FXR1 mRNA 3'-UTR binding) [direct assay: PMID 29142209]
3. mRNA 3'-UTR binding, enabled by FXR1 [direct assay: PMID 34731628]
   occurs in: cytoplasm [PMID 30770808]
   part of: positive regulation of translation [PMID 34731628]
   directly positively regulates (+) step 4 (FXR1 molecular condensate scaffold activity) [direct assay: PMID 34731628]
4. molecular condensate scaffold activity, enabled by FXR1 [sequence similarity: PMID 35951695]
   occurs in: cytoplasm [PMID 35951695]
   part of: membraneless organelle assembly (part of positive regulation of translation) [PMID 35951695]
   directly positively regulates (+) step 5 (EIF4A1 translation initiation factor activity) [sequence similarity: PMID 35951695]
5. translation initiation factor activity, enabled by EIF4A1 [direct assay: PMID 34731628]
   occurs in: cytoplasm [PMID 35951695]
   part of: cytoplasmic translational initiation [PMID 34731628]